Caption: PTM encoding research panorama diagram in exercise-induced metabolic memory. This figure adopts a central-node circular layout to synthesize the core “theory-technology-mechanism-application” framework of PTM (Post-Translational Modification) encoding in exercise-induced metabolic memory. The central node “Metabolic Memory” acts as the core hub, connected to four modules via bidirectional arrows labeled “regulation/dependence.” The four modules form a unidirectional closed loop (Core Theory → Technical Support → Core Mechanisms → Clinical Applications → Core Theory), reflecting the iterative nature of the paradigm. Core Theory establishes the molecular basis, Technical Support provides methodological guarantees including single-cell multi-omics and MSI (Mass Spectrometry Imaging), Core Mechanisms uncovers key regulatory logic involving AMPK (AMP-activated Protein Kinase) and mTOR (mechanistic Target of Rapamycin) pathways, and Clinical Applications realizes “bench-to-bedside” translation. The diagram intuitively reflects the transformative academic and clinical value of PTM encoding as a core paradigm in this field
Paper: PTM encoding: decoding the mechanisms of exercise-induced metabolic memory through spatiotemporal modification networks. Yinghao Shen, et al. Front Sports Act Living. 2026 Apr 28;8(NA). PMC13161094, F3
Pathway figure: PTM encoding research panorama diagram in exercise-induced metabolic memory
